A KEGG module

Reaction steps:
Step 1: dTDP-4-oxo-6-deoxy-D-glucose => dTDP-4-oxo-6-deoxy-D-allose. dTDP-4-oxo-6-deoxy-D-glucose <=> dTDP-4-oxo-6-deoxy-D-allose (R06437, EC 5.1.3.27); catalysed by dTDP-4-dehydro-6-deoxy-D-glucose 3-epimerase (novW, K19855).
Step 2: dTDP-4-oxo-6-deoxy-D-allose => dTDP-4-oxo-5-C-methyl-L-rhamnose. S-Adenosyl-L-methionine + dTDP-4-oxo-6-deoxy-D-allose <=> S-Adenosyl-L-homocysteine + dTDP-4-oxo-5-C-methyl-L-rhamnose (R11020, EC 2.1.1.-); catalysed by C-methyltransferase (novU, K12710).
Step 3: dTDP-4-oxo-5-C-methyl-L-rhamnose => dTDP-5-dimethyl-L-lyxose. dTDP-4-oxo-5-C-methyl-L-rhamnose + NADH + H+ <=> dTDP-5-dimethyl-L-lyxose + NAD+ (R10459, EC 1.1.1.-); catalysed by dTDP-4-keto-6-deoxyhexose reductase (novS, K17625).

Required orthologs, block by block:
Step 1: dTDP-4-dehydro-6-deoxy-D-glucose 3-epimerase (novW, K19855)
Step 2: C-methyltransferase (novU, K12710)
Step 3: dTDP-4-keto-6-deoxyhexose reductase (novS, K17625)

Logical definition:
K19855 K12710 K17625

Organisms with the complete set:
  1 genomes: Bacteria 1
  Including Nocardiopsis gilva

The module described above: dTDP-beta-L-noviose biosynthesis
KEGG module M00795
Class: Pathway modules > Biosynthesis of terpenoids and polyketides > Polyketide sugar unit biosynthesis

Pathways:
  Polyketide sugar unit biosynthesis (map00523)
  Metabolic pathways (map01100)
  Biosynthesis of secondary metabolites (map01110)
  Biosynthesis of nucleotide sugars (map01250)
